RPL19 (ribosomal protein L19)
Signalling relations curated in SPIKE. Organism: Homo sapiens.

Member of: Ribosomal proteins (family); 60S ribosomal complex (complex)
Interacts with: YWHAZ [PMID 15161933]; ERCC5 (IP) [PMID 16713569]; PCBP3 (IP) [PMID 16713569]